Text mining of the figure suggests these Homo sapiens genes: PDK2, PDK1, BAD, MTOR

Caption: Potential points of action of flavonoids within PI3K/Akt signalling pathway. Active PI3K catalyzes the production of phosphatidylinositol-3,4,5-triphosphate (PIP3) which activates phosphoinositide-dependent protein kinase 1 (PDK1). PDK1 plays a central role in many signal transduction pathways, activating Akt and the PKC isoenzymes p70 S6 kinase and RSK. Through its effects on these kinases, PI3K is involved in the regulation of a wide variety of processes, including cell growth, cell proliferation, differentiation, cell cycle entry, cell migration and apoptosis. Flavonoids have been proposed to act on this pathway via direct modulation of PI3K activity via binding to its ATP binding pocket, in a similar manner to that of LY294002. Alternatively, they may act to modulate the activity of the tumour suppressor, PTEN
Paper: The interactions of flavonoids within neuronal signalling pathways. Jeremy P.E. Spencer. Genes Nutr. 2007 Dec;2(3):257-273. PMC2474943, F7
Pathway figure: Points of action of flavonoids within PI3K/Akt signalling pathway
